MicroRNAs as Biomarkers for Early Diagnosis, Prognosis, and Therapeutic Targeting of Ovarian Cancer
MicroRNAs as Biomarkers for Early Diagnosis, Prognosis, and Therapeutic Targeting of Ovarian Cancer. Yegane Mirahmadi, et al. J Oncol. 2021;2021:3408937. PMC8553480, F2

miRNA dysregulation in cancer. A schematic representation depicting the canonical miRNA biogenesis pathway and the general mechanisms whereby normal miRNA expression and function can be dysregulated in cancer. (a) Dysregulation of miRNA gene transcription in cancer through genetic, epigenetic, and transcriptional mechanisms. Active transcription is indicated by green arrow and blocked transcription by red block arrow. Red crosses indicate loss of the gene, epigenetic mechanism, or transcription factor. Me, methylation; Ac, acetylation. (b) Simplified canonical pathway of miRNA biogenesis and processing. Steps commonly dysregulated in cancer are indicated in red. (c) Mechanisms are prevalent in cancer allowing mRNAs to escape regulation by miRNAs. RBP, RNA binding protein. This figure is reprinted with permission from [] under a Creative Commons Attribution 4.0 International License.

Candidate Homo sapiens genes, from OCR of the figure and alias matching: XPO5, RAN, DGCR8, DROSHA, AGO2
